Reaction: 2,5-Anhydro-D-mannitol 1,6-bisphosphate (MNXM165632) + ADP (MNXM40333) = 2,5-Anhydro-D-mannitol 1-phosphate (MNXM165633) + ATP (MNXM3)
Not balanced or not checked.

The same reaction in each source database:
- SABIO-RK: ATP + 2,5-Anhydro-D-mannitol 1-phosphate = ADP + 2,5-Anhydro-D-mannitol 1,6-bisphosphate

Names: 6-phosphofructokinase
EC numbers: 2.7.1.11 (6-phosphofructokinase)
Source identifiers: SABIO-RK 12079
MetaNetX MNXR131058
